ZNF800 (zinc finger protein 800)
Homo sapiens, CollecTRI2

Regulator class: DNA-binding transcription factor
Content: signed links from curated resources and from text mining of abstracts (ExTRI2); counts in brackets are statements of an increase or a decrease

Activated targets (1):
- PTEN (phosphatase and tensin homolog): ExTRI2 (2 up, 0 down); PMID 32971395

Repressed targets (2):
- MMP1 (matrix metallopeptidase 1): ExTRI2 (0 up, 2 down); PMID 32971395
- VEGFA (vascular endothelial growth factor A): ExTRI2 (0 up, 2 down); PMID 32971395
